Caption: Correlation maps for the epithelium compartment. Correlation maps illustrate protein interactions and networks within the tumor (Panel A) and the normal‐appearing epithelium (Panel B). Only correlation with a coefficient ≥0.75 are shown in the pathway maps.
Paper: A pilot study exploring the molecular architecture of the tumor microenvironment in human prostate cancer using laser capture microdissection and reverse phase protein microarray. Elisa Pin, et al. Mol Oncol. 2016 Dec;10(10):1585-1594. PMC5423125, F2
Pathway figure: Correlation maps for the epithelium compartment
